Integrative genomics of the mammalian alveolar macrophage response to intracellular mycobacteria
Integrative genomics of the mammalian alveolar macrophage response to intracellular mycobacteria. Thomas J. Hall, et al. BMC Genomics. 2021;22:343. PMC8117616, F7

The PI3K/AKT signalling pathway and genomic variants within associated genes. a The IPA-predicted activation state of the PI3K/AKT signalling pathway with red and blue colours indicating increased and decreased activity of pathway components, respectively. b Schematic of enriched bTB disease resistance GWAS SNPs in four genes associated with the PI3K/AKT signalling pathway

Possible Homo sapiens genes, matched automatically to the figure's text: NANOG, VWF, TNXB, ITGB3, GNG11, PBK, CTNNB1, TSC2, MDM2, RHOB, CHAT, PDK1
Possible Mus musculus genes, matched automatically to the figure's text: Nanog, Gdf15, Vwf, Tnxb, Itgb3, Gng11, Pbk, Ctnnb1, pr, Tsc2, Mdm2, Rhob, Chat, Pdk1
